Phosphatidate cytidylyltransferase 1 (CDS1, UniProt Q92903)

Organism: Homo sapiens
Cofactors: Magnesium
EC: 2.7.7.41

Function
Provides CDP-diacylglycerol an important precursor for the synthesis of phosphatidylinositol (PtdIns), phosphatidylglycerol, and cardiolipin. Overexpression may amplify cellular signaling responses from cytokines. May also play an important role in the signal transduction mechanism of retina and neural cells.

Reactions catalysed
PA(16:0/16:0) => CDP-DG(16:0/16:0)